delta-Opioid receptor agonist
KEGG drug group DG01561

[Class]
* Neuropsychiatric agent
* DG01564  Opioid receptor agonist

[Members]
* D05007  Metkephamid acetate (USAN)
* D07937  Etorphine (INN)
